# C4bpa
Organism: Mus musculus
Protein name: C4b-binding protein

Receptors in cell-cell communication lists:
A0A0R4J0I9: listed by OmniPath ligrecextra; PMID 11705989
Bmpr2 (Bone morphogenetic protein receptor type-2): listed by OmniPath ligrecextra; PMID 15188402
Cd40 (Tumor necrosis factor receptor superfamily member 5): listed by OmniPath ligrecextra; PMID 12818164